Guanine and Guanosine Salvage (MetaCyc pathway class)

ModelSEED biochemistry holds 6 reactions in this class.

Broader classes: Purine Nucleotide Salvage; Purine Nucleotide Biosynthesis; Nucleoside and Nucleotide Biosynthesis

Pathways whose reactions all fall in this class (4):
- guanine and guanosine salvage (2 reactions)
- guanine and guanosine salvage II (4 reactions)
- guanine and guanosine salvage III (1 reactions)
- superpathway of guanine and guanosine salvage (3 reactions)